Caption: Association between the biochemistry of lactate production and metformin use. Glycolysis is the metabolic pathway that converts glucose into pyruvate in the cytoplasm. Pyruvate is the only precursor of lactate. (1) When oxygen is available, pyruvate enters the mitochondria, and is converted to Acetyl CoA and oxidized in the Krebs cycle, delivering nicotinamide adenine dinucleotide (NADH), flavin adenine dinucleotide (FADH2), and adenosine triphosphate (ATP). NADH and FADH2 feed the electron transport chain in the inner mitochondrial membrane to eventually generate the bulk of ATP by chemiosmosis. (2) Under anaerobic conditions, pyruvate is reduced to lactate. However, in the liver and kidney, lactate can be converted to pyruvate again by the Cori cycle. (3) Pyruvate, the first designated substrate of the gluconeogenic pathway, can be used to generate glucose. Metformin inhibits gluconeogenesis, leading to pyruvate accumulation and subsequent increased lactate production. It also inhibits the electron transport chain, resulting in elevated levels of NADH, a reduced Krebs cycle flow and, hence, further contributing to increased pyruvate levels. Figure was produced using Servier Medical Art: https://smart.servier.com/ (accessed on 25 October 2018).
Paper: Metformin: A Candidate Drug for Renal Diseases. Raphaëlle Corremans, et al. Int J Mol Sci. 2019 Jan;20(1):42. PMC6337137, F2
Pathway figure: Association between the biochemistry of lactate production and metformin use
